3-oxo-fatty acyl-CoA
Type: small molecule
Organism: Homo sapiens
Identifier: CHEBI:15489

Curated causal relations that act on it:
- ACAA2 (3-ketoacyl-CoA thiolase, mitochondrial) up-regulates the quantity of 3-oxo-fatty acyl-CoA (small molecule) by chemical modification.
  Evidence (PMID 38656551; Homo sapiens): Acetyl-CoAacyltransferase2 (ACAA2) is a key enzyme in the fatty acid oxidation pathway that catalyzes the final step of mitochondrial β oxidation, which plays an important role in fatty acid metabolism.
- acetyl-CoA(4-) (small molecule) up-regulates the quantity of 3-oxo-fatty acyl-CoA (small molecule) as its precursor.
  Evidence (PMID 38656551; Homo sapiens): Acetyl-CoAacyltransferase2 (ACAA2) is a key enzyme in the fatty acid oxidation pathway that catalyzes the final step of mitochondrial β oxidation, which plays an important role in fatty acid metabolism.